Reaction: GMP + ATP = GDP + ADP
Mass and charge balanced.
Compounds:
- GMP (MNXM1101285; chebi:58115), C10H12N5O8P, charge -2, SMILES NC1=NC2=C(N=CN2[C@@H]2O[C@H](COP(=O)([O-])[O-])[C@@H](O)[C@H]2O)C(=O)N1
- ATP (MNXM3; chebi:30616), C10H12N5O13P3, charge -4, SMILES NC1=NC=NC2=C1N=CN2[C@@H]1O[C@H](COP(=O)([O-])OP(=O)([O-])OP(=O)([O-])[O-])[C@@H](O)[C@H]1O
- GDP (MNXM1103285; chebi:58189), C10H12N5O11P2, charge -3, SMILES NC1=NC2=C(N=CN2[C@@H]2O[C@H](COP(=O)([O-])OP(=O)([O-])[O-])[C@@H](O)[C@H]2O)C(=O)N1
- ADP (MNXM40333; chebi:456216), C10H12N5O10P2, charge -3, SMILES NC1=NC=NC2=C1N=CN2[C@@H]1O[C@H](COP(=O)([O-])OP(=O)([O-])[O-])[C@@H](O)[C@H]1O

The same reaction in each source database:
- BiGG: ADP C10H12N5O10P2 + GDP C10H12N5O11P2 = ATP C10H12N5O13P3 + GMP C10H12N5O8P
- KEGG: ATP + GMP <=> ADP + GDP
- MetaCyc: ATP + GMP <=> ADP + GDP
- Rhea: GMP + ATP = GDP + ADP
- SABIO-RK: ATP + GMP = ADP + GDP
- ModelSEED: ATP + H+ + GMP = ADP + GDP
- VMH: ATP + GMP => ADP + GDP

Names: Guanylate kinase (GMP:ATP); Guanylate kinase (GMP:ATP), mitochondrial; ATP:GMP phosphotransferase; 5'-GMP kinase; ATP:(d)GMP phosphotransferase; Deoxyguanylate kinase; GMP kinase; Guanosine monophosphate kinase; Guanylate kinase; R00332; deoxyguanylate kinase; gmp kinase; guanosine monophosphate kinase; guanylate kinase; guanylate kinase (GMP:ATP); guanylatekinase-GMP-ATP; GUANYL-KIN-RXN.d; rxn375_r; rxn375_m; rxn375_v; rxn375_x
EC numbers: 2.7.4.8 (guanylate kinase)
Source identifiers: BiGG GK1, BiGG GK1er, BiGG GK1m, KEGG R00332, MetaCyc GUANYL-KIN-RXN, Rhea 20780, SABIO-RK 77, ModelSEED rxn00239, ModelSEED rxn27924, ModelSEED rxn32165, ModelSEED rxn32168, ModelSEED rxn32175, ModelSEED rxn32176, VMH GK1, VMH GK1m
MetaNetX MNXR188119
